Subunit: SALL4
Organism: Homo sapiens

Complexes listed under this subunit:
- SALL4 x4 [PDB; PDB:7y3m, PDB:8cuc, PDB:7y3k, PDB:7y3i]